Automatic matches of the figure's words to Homo sapiens gene names (unchecked): EGFR, CTNNB1, RHOA, ACLY, MTOR, SOS1, PDK1, HK2, LDHA, F2
Automatic matches of the figure's words to Mus musculus gene names (unchecked): Egfr, Ctnnb1, Rhoa, Hif1a, Acly, Myc, ras, Mtor, Sos1, Pdk1, Hk2, Ldha, Pfkfb3, F2

Caption: PI3K/AKT, YAP/TAZ, and PFK1/F-1,6-BP create a “Gordian Knot”, supporting cancer progression. In cancer cells, F-1,6-BP promotes glycolysis and activates ACLY, reducing citrate levels (which could inhibit PFK1 and PFK2) and increasing cytosolic acetyl-CoA (promoting lipid synthesis, protein and histone acetylation, and mevalonate pathway) and oxalacetate (OAA, sustaining nucleotide synthesis). Also, F-1,6-BP activates PI3K/AKT through Ras induction. PI3K/AKT can be also activated by tensile stresses from stress receptors. Once activated, PI3K/AKT promote transcription of glycolytic genes (though mTOR and low active PKM2), β-catenin stabilization (through PKM2, also promoted by ACLY), activation of glycolytic enzymes (favoring glycolysis), and YAP/TAZ activation (also induced by mevalonate pathway and β-catenin). Once translocated in the nucleus, YAP/TAZ mediate the transcription of genes promoting cell cycle progression and glycolysis. In parallel, (i) F-1,6-BP and AKT inhibit OXPHOS, thus increasing lactate production, which in turn inhibits the immune response and promotes extracellular acidification and drug resistance, and (ii) EMT is promoted by β-catenin and YAP/TAZ. Therapeutic strategies increasing citrate levels in cancer cells can inhibit glycolysis and F-1,6-BP production. Therefore, they may be useful to disrupt the Gordian Knot orchestrated by PI3K/AKT, YAP/TAZ, and PFK1/F-1,6-BP. Numbers (1–5) and uppercase letters (A–D) refer to regulatory mechanisms as described in (numbers) and (letters). Figure created with Biorender.
Paper: How Phosphofructokinase-1 Promotes PI3K and YAP/TAZ in Cancer: Therapeutic Perspectives. Luca Simula, et al. Cancers (Basel). 2022 May;14(10):2478. PMC9139230, F1
Pathway figure: How Phosphofructokinase-1 Promotes PI3K and YAP/TAZ in Cancer: Therapeutic Perspectives
